MNXR203239: reaction in the MetaNetX namespace

Reaction: S-adenosyl-L-homocysteine (MNXM1102167) + H(+) (MNXM1) + N(alpha),N(alpha),N(alpha)-trimethyl-L-tryptophan (MNXM56977) = S-adenosyl-L-methionine (MNXM1363767) + N(alpha),N(alpha)-dimethyl-L-tryptophan (MNXM1411805)
Mass and charge balanced.
Compounds:
- S-adenosyl-L-homocysteine (MNXM1102167; chebi:57856), C14H20N6O5S, charge 0, SMILES NC1=NC=NC2=C1N=CN2[C@@H]1O[C@H](CSCC[C@H]([NH3+])C(=O)[O-])[C@@H](O)[C@H]1O
- H(+) (MNXM1; mnx:PROTON), H, charge 1, SMILES [H+]
- N(alpha),N(alpha),N(alpha)-trimethyl-L-tryptophan (MNXM56977; chebi:5832), C14H18N2O2, charge 0, SMILES C[N+](C)(C)[C@@H](CC1=CNC2=C1C=CC=C2)C(=O)[O-]
- S-adenosyl-L-methionine (MNXM1363767; chebi:59789), C15H23N6O5S, charge 1, SMILES C[S+](CC[C@H]([NH3+])C(=O)[O-])C[C@H]1O[C@@H](N2C=NC3=C2N=CN=C3N)[C@H](O)[C@@H]1O
- N(alpha),N(alpha)-dimethyl-L-tryptophan (MNXM1411805; chebi:231710), C13H16N2O2, charge 0, SMILES C[NH+](C)[C@@H](CC1=CNC2=C1C=CC=C2)C(=O)[O-]

The same reaction in each source database:
- Rhea 80851: N(alpha),N(alpha)-dimethyl-L-tryptophan + S-adenosyl-L-methionine = N(alpha),N(alpha),N(alpha)-trimethyl-L-tryptophan + S-adenosyl-L-homocysteine + H(+)
